RHEA:64240: octanoyl-CoA + glycine = N-octanoylglycine + CoA + H(+)

Left side:
- octanoyl-CoA [octanoyl-CoA(4−)]: CHEBI:57386; formula C29H46N7O17P3S, charge -4; SMILES CCCCCCCC(=O)SCCNC(=O)CCNC(=O)[C@H](O)C(C)(C)COP(=O)([O-])OP(=O)([O-])OC[C@H]1O[C@@H](n2cnc3c(N)ncnc32)[C@H](O)[C@@H]1OP(=O)([O-])[O-]
- glycine [glycine zwitterion]: CHEBI:57305; formula C2H5NO2, charge 0; SMILES [NH3+]CC(=O)[O-]
Right side:
- N-octanoylglycine [N-octanoylglycinate]: CHEBI:142681; formula C10H18NO3, charge -1; SMILES CCCCCCCC(=O)NCC(=O)[O-]
- CoA [coenzyme A(4−)]: CHEBI:57287; formula C21H32N7O16P3S, charge -4; SMILES CC(C)(COP(=O)([O-])OP(=O)([O-])OC[C@H]1O[C@@H](n2cnc3c(N)ncnc32)[C@H](O)[C@@H]1OP(=O)([O-])[O-])[C@@H](O)C(=O)NCCC(=O)NCCS
- H(+) [hydron]: CHEBI:15378; formula H, charge 1; SMILES [H+]
Reaction SMILES (left to right): CCCCCCCC(=O)SCCNC(=O)CCNC(=O)[C@H](O)C(C)(C)COP(=O)([O-])OP(=O)([O-])OC[C@H]1O[C@@H](N2C=NC3=C2N=CN=C3N)[C@H](O)[C@@H]1OP(=O)([O-])[O-].[NH3+]CC(=O)[O-]>>CCCCCCCC(=O)NCC(=O)[O-].CC(C)(COP(=O)([O-])OP(=O)([O-])OC[C@H]1O[C@@H](N2C=NC3=C2N=CN=C3N)[C@H](O)[C@@H]1OP(=O)([O-])[O-])[C@@H](O)C(=O)NCCC(=O)NCCS.[H+]
Status: approved, chemically balanced.
Gene Ontology function: GO:0047961 glycine N-acyltransferase activity
Specific form of: a fatty acyl-CoA + glycine = an N-(fatty acyl)-glycine + CoA + H(+) (RHEA:64244)

Enzymes curated in Swiss-Prot (1 proteins, 1 organisms):
- Homo sapiens (Human): GLYATL2, Glycine N-acyltransferase-like protein 2 (Q8WU03; experimental; PMID:20305126)

Literature: PMID:20305126, PMID:7802672
